Inhibition, Chitobiase
Key event 1807, AOP-Wiki

Level of organisation: Molecular
Downstream events: Decrease, Digestion of old cuticle

Part of:
- Chitobiase inhibition leading to mortality (AOP 359, as molecular initiating event)